Organism: Streptococcus pyogenes serotype M6 (strain ATCC BAA-946 / MGAS10394)

Sub-pathway: UDP-alpha-D-glucuronate from UDP-alpha-D-glucose
Step 1 of 1: UDP-glucose 6-dehydrogenase, gene hasB (M6_Spy1870), UniProt Q5X9A8, EC 1.1.1.22
  UDP-alpha-D-glucose + 2 NAD(+) + H2O = UDP-alpha-D-glucuronate + 2 NADH + 3 H(+) [RHEA:23596]
  Function: Catalyzes the formation of UDP-glucuronic acid which is required for capsular hyaluronic acid synthesis.

Pathway: UDP-alpha-D-glucuronate biosynthesis (nucleotide-sugar biosynthesis) in Streptococcus pyogenes serotype M6 (strain ATCC BAA-946 / MGAS10394).
